laminaribiose degradation (MetaCyc pathway)

2 reactions in ModelSEED biochemistry, ordered through shared intermediates.

1. Phosphate + Laminariaceae <=> D-Glucose + Glucose-1-phosphate
  3-beta-D-glucosyl-D-glucose:phosphate alpha-D-glucosyltransferase, rxn00699; EC 2.4.1.31; dG'0 0.7 +/- 0.0 kcal/mol (openTECR)
2. Phosphate + Laminariaceae <=> Glucose-1-phosphate + beta-D-Glucose
  3-beta-D-glucosyl-D-glucose:phosphate alpha-D-glucosyltransferase, rxn15100; EC 2.4.1.31; dG'0 0.7 +/- 0.0 kcal/mol (openTECR)

Classes: Sugar Degradation; Carbohydrate Degradation; Degradation/Utilization/Assimilation